# B3GALT4, UDP-Gal:betaGlcNAc beta 1,3-galactosyltransferase, polypeptide 4 (Homo sapiens)

Lipid-related gene in the LIPID MAPS Proteome Database (LMP002501). Gene ID 8705. UniProt Q5STJ7.

Synonyms: BETA3GALT4; GALT2; GALT4
Map Location: 6p21.3
Summary: This gene is a member of the beta-1,3-galactosyltransferase (beta3GalT) gene family. This family encodes type II membrane-bound glycoproteins with diverse enzymatic functions using different donor substrates (UDP-galactose and UDP-N-acetylglucosamine) and different acceptor sugars (N-acetylglucosamine, galactose, N-acetylgalactosamine). The beta3GalT genes are distantly related to the Drosophila Brainiac gene and have the protein coding sequence contained in a single exon. The beta3GalT proteins also contain conserved sequences not found in the beta4GalT or alpha3GalT proteins. The carbohydrate chains synthesized by these enzymes are designated as type 1, whereas beta4GalT enzymes synthesize type 2 carbohydrate chains. The ratio of type 1:type 2 chains changes during embryogenesis. By sequence similarity, the beta3GalT genes fall into at least two groups: beta3GalT4 and 4 other beta3GalT genes (beta3GalT1-3, beta3GalT5). This gene is oriented telomere to centromere in close proximity to the ribosomal protein S18 gene. The functionality of the encoded protein is limited to ganglioseries glycolipid biosynthesis. [provided by RefSeq, Jul 2008]
KEGG pathways: Glycosphingolipid biosynthesis - ganglio series; Metabolic pathways; Other types of O-glycan biosynthesis
GO function: galactosyltransferase activity (IEA)
GO process: protein glycosylation (IEA)
GO component: Golgi apparatus (IEA); integral component of membrane (IEA)
Domains: Glycosyl transferase, family 31